MNXR194610: reaction in the MetaNetX namespace

Reaction: GDP + alpha-D-rhamnosyl-(1->3)-N-acetyl-alpha-D-glucosaminyl-1-diphospho-di-trans,octa-cis-undecaprenol + H(+) = N-acetyl-alpha-D-glucosaminyl-di-trans,octa-cis-undecaprenyl diphosphate + GDP-alpha-D-rhamnose
Mass and charge balanced.
Compounds:
- GDP (MNXM1103285; chebi:58189), C10H12N5O11P2, charge -3, SMILES NC1=NC2=C(N=CN2[C@@H]2O[C@H](COP(=O)([O-])OP(=O)([O-])[O-])[C@@H](O)[C@H]2O)C(=O)N1
- alpha-D-rhamnosyl-(1->3)-N-acetyl-alpha-D-glucosaminyl-1-diphospho-di-trans,octa-cis-undecaprenol (MNXM1128597; chebi:167141), C69H113NO16P2, charge -2, SMILES CC(=O)N[C@H]1[C@@H](OP(=O)([O-])OP(=O)([O-])OC/C=C(/C)CC/C=C(/C)CC/C=C(/C)CC/C=C(/C)CC/C=C(/C)CC/C=C(/C)CC/C=C(/C)CC/C=C(/C)CC/C=C(\C)CC/C=C(\C)CCC=C(C)C)O[C@H](CO)[C@@H](O)[C@@H]1O[C@H]1O[C@H](C)[C@@H](O)[C@H](O)[C@@H]1O
- H(+) (MNXM1; mnx:PROTON), H, charge 1, SMILES [H+]
- N-acetyl-alpha-D-glucosaminyl-di-trans,octa-cis-undecaprenyl diphosphate (MNXM1363754; chebi:62959), C63H103NO12P2, charge -2, SMILES CC(=O)N[C@H]1[C@@H](OP(=O)([O-])OP(=O)([O-])OC/C=C(/C)CC/C=C(/C)CC/C=C(/C)CC/C=C(/C)CC/C=C(/C)CC/C=C(/C)CC/C=C(/C)CC/C=C(/C)CC/C=C(\C)CC/C=C(\C)CCC=C(C)C)O[C@H](CO)[C@@H](O)[C@@H]1O
- GDP-alpha-D-rhamnose (MNXM1829; chebi:58224), C16H23N5O15P2, charge -2, SMILES C[C@H]1O[C@H](OP(=O)([O-])OP(=O)([O-])OC[C@H]2O[C@@H](N3C=NC4=C3N=C(N)NC4=O)[C@H](O)[C@@H]2O)[C@@H](O)[C@@H](O)[C@@H]1O

The same reaction in each source database:
- Rhea 66500: GDP-alpha-D-rhamnose + N-acetyl-alpha-D-glucosaminyl-di-trans,octa-cis-undecaprenyl diphosphate = alpha-D-rhamnosyl-(1->3)-N-acetyl-alpha-D-glucosaminyl-1-diphospho-di-trans,octa-cis-undecaprenol + GDP + H(+)
